gpr25 (ZFIN:ZDB-GENE-141216-12)
GO-CAM causal activity model. Organism: Danio rerio.

Annotated activities:
- gpr25 has apelin receptor activity [direct assay: PMID 29727602]
Other statements:
- gpr25 (located in plasma membrane) [direct assay: PMID 29727602]